Root elongation

Organism: Oryza sativa
Source: Plant Reactome R-OSA-9675508

Several genes and QTLs have been identified that regulate root elongation (Meng et al., 2019). OsERF2 transcriptionally controls the accumulation of sucrose and UDPG, which might further trigger the complex alteration of carbohydrate metabolism and multiple signaling pathways, and partially account for the effect of OsERF2 on rice root growth. OsERF2 negatively regulates expression of candidate genes including ARF1, MKK4/5, MPK3/6 and PIN1b/2/9, which are involved in root growth and development through mediating auxin and cytokinin signaling (Xiao et al., 2016).
References, PMID: 26659593, 30631971, 17408882

Part of: Root structure development

Steps (the source gives no order):

Reaction 1: Expression of ARF1
Outputs: ARF1
Compartment: nucleoplasm
References, PMID: 26659593, 17408882

Reaction 2: Expression of MKK4
Outputs: MKK4 (Os02g0787300)
Compartment: nucleoplasm
References, PMID: 26659593

Reaction 3: Expression of MKK5
Outputs: MKK5 (Os06g0191300)
Compartment: mitochondrial matrix
References, PMID: 26659593

Reaction 4: Expression of MPK3
Outputs: MPK3 (MPK5)
Compartment: nucleoplasm
References, PMID: 26659593

Reaction 5: Expression of MPK6
Outputs: MPK6 (MPK1)
Compartment: nucleoplasm
Positive regulators: IAA
Where:
  IAA = indole-3-acetic acid
References, PMID: 26659593

Reaction 6: Expression of PIN1b
Inputs: PIN1b gene (PIN1A) [nucleoplasm]
Outputs: PIN1b (Os02g0743400) [plasma membrane]
References, PMID: 26659593

Reaction 7: Expression of PIN2
Inputs: PIN2 gene (LOC4341736) [nucleoplasm]
Outputs: PIN2 [plasma membrane]
References, PMID: 26659593

Reaction 8: Expression of PIN9
Inputs: PIN9 gene (LOC4327533) [nucleoplasm]
Outputs: PIN9 (Os01g0802700) [plasma membrane]
Negative regulators: ERF2 (Os06g0181700) [nucleoplasm]
References, PMID: 26659593

Genes (12): ARF1, LOC4327533, LOC4341736, MPK1, MPK5, Os01g0802700, Os02g0743400, Os02g0787300, Os06g0181700, Os06g0191300, PIN1A, PIN2